Pathway: dUMP biosynthesis
Organism: Corynebacterium glutamicum (strain ATCC 13032 / DSM 20300 / JCM 1318 / BCRC 11384 / CCUG 27702 / LMG 3730 / NBRC 12168 / NCIMB 10025 / NRRL B-2784 / 534)

Class: Pyrimidine metabolism

Sub-pathway: dUMP from dCTP
Step 1 of 1: dCTP deaminase, dUMP-forming, gene dcd (Cgl2848), UniProt Q8NLT9, EC 3.5.4.30
  dCTP + 2 H2O = dUMP + NH4(+) + diphosphate [RHEA:19205]
  Evidence for the pathway: by sequence model

Sub-pathway: dUMP from dCTP (dUTP route)
Step 2 of 2: Deoxyuridine 5'-triphosphate nucleotidohydrolase, gene dut (Cgl1905), UniProt Q8NPA9, EC 3.6.1.23
  dUTP + H2O = dUMP + diphosphate + H(+) [RHEA:10248]
  Cofactors: Mg(2+)
  Function: This enzyme is involved in nucleotide metabolism: it produces dUMP, the immediate precursor of thymidine nucleotides and it decreases the intracellular concentration of dUTP so that uracil cannot be incorporated into DNA.
  Evidence for the pathway: by sequence model
